Neoplasm of uncertain or unknown behavior of ovary
Organism: Homo sapiens
Source: DisGeNet, disease

Members (34):
1. AKT1, AKT2, ATM, ATR, BARD1, BRAF, BRCA1, BRCA2, BRIP1, CCNE1, CDK12, CHEK2, CTNNB1, ERBB2, ERCC4, ERCC6, ESR1, KRAS, MAP2K1, MLH1, MSH2, MSH6, OPCML, PALB2, PIK3CA, PIK3R1, PMS1, PMS2, PTEN, RNF43, RRAS2, SMARCA4, STK11, TP53